Selenocysteinyl-tRNA(Sec) biosynthesis in Rickettsia conorii (strain ATCC VR-613 / Malish 7)

Class: Aminoacyl-tRNA biosynthesis

Sub-pathway: L-seryl-tRNA(Sec) from L-serine and tRNA(Sec)
Step 1 of 1: Serine--tRNA ligase, gene serS (RC1216), UniProt Q92GA7, EC 6.1.1.11
  tRNA(Ser) + L-serine + ATP = L-seryl-tRNA(Ser) + AMP + diphosphate + H(+) [RHEA:12292]
  tRNA(Sec) + L-serine + ATP = L-seryl-tRNA(Sec) + AMP + diphosphate + H(+) [RHEA:42580]
  Location: Cytoplasm
  Evidence for the pathway: by sequence model
